N(6)-carboxybiotinyl-L-lysyl-[protein] (cpd42028) in ModelSEED biochemistry

Formed in:
- ATP + H2CO3 + N(6)-biotinyl-L-lysyl-[protein] <=> ADP + Phosphate + H+ + N(6)-carboxybiotinyl-L-lysyl-[protein] (rxn48838)
- Malonyl-acyl-carrierprotein- + N(6)-biotinyl-L-lysyl-[protein] <=> Acetyl-ACP + N(6)-carboxybiotinyl-L-lysyl-[protein] (rxn49523)
Consumed in:
- Dimethylacryloyl-CoA + N(6)-carboxybiotinyl-L-lysyl-[protein] <=> 3-Methylglutaconyl-CoA + N(6)-biotinyl-L-lysyl-[protein] (rxn48802)
- H+ [inside] + Na+ [inside] + N(6)-carboxybiotinyl-L-lysyl-[protein] [inside] <=> CO2 [inside] + Na+ [outside] + N(6)-biotinyl-L-lysyl-[protein] [inside] (rxn51709)
- Acetyl-CoA + N(6)-carboxybiotinyl-L-lysyl-[protein] <=> Malonyl-CoA + N(6)-biotinyl-L-lysyl-[protein] (rxn53754)
- Propionyl-CoA + N(6)-carboxybiotinyl-L-lysyl-[protein] <=> Methylmalonyl-CoA + N(6)-biotinyl-L-lysyl-[protein] (rxn56124)